MNXR121293: reaction in the MetaNetX namespace

Reaction: a reduced two electron carrier (MNXM36) + 1,1-dichloroethene (MNXM5399) = chloroethene (MNXM732238) + chloride (MNXM735978) + Acceptor (MNXM8975)
Not balanced or not checked.
EC numbers: 1.21.99.M1

The same reaction in each source database:
- MetaCyc RXN-17953: chloroethene + chloride + an oxidized electron carrier + H+ <= 1,1,-dichloroethene + a reduced two electron carrier
- ModelSEED rxn46364: H+ + Cl- + Chloroethylene + Acceptor = Vinylidene chloride + Donor-H2
